conserved hypothetical protein (PA0974)

Organism: Pseudomonas aeruginosa PAO1
Location: Outer Membrane Vesicle
Specific function: protein binding

Gene Ontology
Function: protein binding